Reaction: L-glutamine (MNXM37) + L-serine (MNXM737787) = L-Seryl-L-Glutamine (MNXM732563) + H2O (WATER)
Not balanced or not checked.
Compounds:
- L-glutamine (MNXM37; chebi:58359), C5H10N2O3, charge 0, SMILES NC(=O)CC[C@H]([NH3+])C(=O)[O-]
- L-serine (MNXM737787; chebi:33384), C3H7NO3, charge 0, SMILES [NH3+][C@@H](CO)C(=O)[O-]
- L-Seryl-L-Glutamine (MNXM732563; sabiorkM:27464)
- H2O (WATER; mnx:WATER), H2O, charge 0, SMILES [H]O[H]

The same reaction in each source database:
- SABIO-RK: H2O + L-Seryl-L-Glutamine = L-Glutamine + L-Serine

Names: cytosol non-specific dipeptidase
EC numbers: 3.4.13.18 (cytosol non-specific dipeptidase)
Source identifiers: SABIO-RK 12193
MetaNetX MNXR131146
